MNXR180303: TR_met393_c_m

Reaction: 3-Polyprenyl-4-hydroxy-5-methoxybenzoate [side 1] = 3-Polyprenyl-4-hydroxy-5-methoxybenzoate [side 2]
Mass and charge balanced. Transport between compartments.
Compounds:
- 3-Polyprenyl-4-hydroxy-5-methoxybenzoate (MNXM737011; hmdb:HMDB0060379), C18H24O4, charge 0, SMILES COC1=C(O)C(C/C=C(\C)CCC=C(C)C)=CC(C(=O)O)=C1

The same reaction in each source database:
- ModelSEED rxn33362 (TR_met393_c_m): 3-Polyprenyl-4-hydroxy-5-methoxybenzoate [inside] = 3-Polyprenyl-4-hydroxy-5-methoxybenzoate [outside]
